Reactions and enzymes of one metabolic pathway
1. S-adenosyl-L-methionine + 4-hydroxytryptamine 4-phosphate = S-adenosyl-L-homocysteine + 4-hydroxy-N-methyltryptamine 4-phosphate
   enzyme: psilocybin synthase (EC 2.1.1.345); no enzyme assigned
   note: natural substrates
   ids: MetaCyc RXN-19091; BRENDA BR52247
2. S-adenosyl-L-methionine + 4-hydroxy-N-methyltryptamine 4-phosphate = S-adenosyl-L-homocysteine + psilocybin
   enzyme: no enzyme assigned; psilocybin synthase (EC 2.1.1.345)
   note: natural substrates
   ids: MetaCyc RXN-19092; BRENDA BR52248
3. L-tryptophan = tryptamine + CO2
   enzyme: L-tryptophan decarboxylase (EC 4.1.1.105); aromatic-L-amino-acid decarboxylase (EC 4.1.1.28) [Homo sapiens DDC; Mus musculus Ddc]; phenylalanine decarboxylase (EC 4.1.1.53)
   note: natural substrates
   ids: KEGG R00685; MetaCyc AROMATIC-L-AMINO-ACID-DECARBOXYLASE-RXN; SABIO-RK 1065; BRENDA BR52265
4. 4-Hydroxy-L-tryptophan <=> 4-Hydroxytryptamine + CO2
   enzyme: L-tryptophan decarboxylase (EC 4.1.1.105)
   note: natural substrates
   ids: MetaCyc RXN-19124
5. tryptamine + reduced [NADPH-hemoprotein reductase] + dioxygen = 4-hydroxytryptamine + oxidized [NADPH-hemoprotein reductase] + H2O
   enzyme: tryptamine 4-monooxygenase (EC 1.14.99.59)
   note: natural substrates, generic, protein
   ids: MetaCyc RXN-19089
6. ATP + 4-hydroxytryptamine = ADP + 4-hydroxytryptamine 4-phosphate
   enzyme: 4-hydroxytryptamine kinase (EC 2.7.1.222)
   note: natural substrates
   ids: MetaCyc RXN-19090; BRENDA BR52258
Gene names in square brackets are Swiss-Prot proteins with that EC number.

Pathway: psilocybin biosynthesis (MetaCyc pathway; reactions matched in BKMS-react)